Pathway figure: Type I interferonopathy-associated genes are involved in the sensing and metabolism of viral RNA
Paper: Dirty Fish Versus Squeaky Clean Mice: Dissecting Interspecies Differences Between Animal Models of Interferonopathy. Holly A. Rutherford, et al. Front Immunol. 2020;11:623650. PMC7843416, F1
Automatic matches of the figure's words to Homo sapiens gene names (unchecked): RNASET2, SAMHD1, TREX1

Caption: Type I interferonopathy-associated genes are involved in the sensing and metabolism of viral RNA. Genes linked to AGS and RNaseT2-deficient leukoencephalopathy are thought to encode proteins involved in the restriction of reverse transcription of both viral- and endogenous retroelement-derived DNA. The IFIH1 gene product, MDA5, is involved in the antiviral response through the recognition of dsRNA and subsequent production of type I interferon. With interferon-inducible expression, ADAR1 acts as a suppressor of type I IFN signaling through its RNA editing activity. RNaseT2 is a lysosomal hydrolase involved in RNA metabolism. SAMHD1 limits reverse transcription though degradation of deoxynucleotides necessary for complementary DNA strand formation. Among other roles in DNA synthesis and repair, RNaseH2 is thought to degrade the RNA component of DNA-RNA hybrids formed during reverse transcription. Finally, TREX1 is involved in the regulation of the interferon-stimulatory DNA response after viral infection through metabolism of virally derived nucleotides. In the absence of functioning AGS or RNaseT2 proteins, accumulation of immunostimulatory deoxyribo- and ribonucleotides may trigger upregulation of type I interferon pathway (, , , , , , –).
